Type: synthetic organic

Targets:
- KCa2.1 [KCNN1] (channel blocker; pIC50 6.4; human; PMID 16926279)
- KCa2.2 [KCNN2] (channel blocker; pIC50 6.4; human; PMID 16926279)
- KCa2.3 [KCNN3] (gating inhibitor, antagonist; pIC50 6.1; human; PMID 16926279)
- TRPM7 [Trpm7] (channel blocker, inhibition; pIC50 5.8; mouse; PMID 22242975)

Ligand: NS8593